Hyaluronan Metabolism in Homo sapiens
Subsystem of RECON1, a genome-scale metabolic model of Homo sapiens. It holds 5 reactions and 6 genes.

1. Beta-glucuronidase, lysosomal
   H2O + Hyaluronan => D-Glucuronate + Hyaluronan degradation product 1  (lysosome)
   Genes: GUSB
   MetaNetX MNXR100162

2. Beta-N-acetylhexosaminidase, lysosomal
   H2O + Hyaluronan degradation product 1 => N-Acetyl-D-glucosamine + Hyaluronan biosynthesis, precursor 1  (lysosome)
   Genes: HEXA or HEXB or (HEXA and HEXB)
   MetaNetX MNXR101827

3. Beta-glucuronidase, lysosomal
   2 H2O + Hyaluronan biosynthesis, precursor 1 => N-Acetyl-D-glucosamine + D-Glucuronate  (lysosome)
   Genes: GUSB
   MetaNetX MNXR100163

4. Hyaluronan synthase
   UDP-N-acetyl-D-glucosamine [cytosol] + UDP-D-glucuronate [cytosol] => 2 H+ [cytosol] + Hyaluronan biosynthesis, precursor 1 [extracellular space] + 2 UDP [cytosol]
   Genes: HAS3 or HAS3 or HAS2 or HAS1
   MetaNetX MNXR100558

5. Hyaluronan synthase
   Hyaluronan biosynthesis, precursor 1 [extracellular space] + UDP-N-acetyl-D-glucosamine [cytosol] + UDP-D-glucuronate [cytosol] => 2 H+ [cytosol] + Hyaluronan [extracellular space] + 2 UDP [cytosol]
   Genes: HAS3 or HAS3 or HAS1 or HAS2
   MetaNetX MNXR100559